Pathway figure: Histone acetylation regulates genes involved in cancer progression
Paper: Prominent Role of Histone Modifications in the Regulation of Tumor Metastasis. Mariam Markouli, et al. Int J Mol Sci. 2021 Mar;22(5):2778. PMC7967218, F2
Candidate Homo sapiens genes, from OCR of the figure and alias matching: HDAC1, SMO, GLI1, FOXF1, BMI1, TGFBR2, CDH1, ESR1, SMAD3, ST14, SMAD2, EPCAM, ESRP1, RAB25
Candidate Mus musculus genes, from OCR of the figure and alias matching: Hdac1, Hdac3, Sirt1, Smo, Gli1, Foxf1, Bmi1, Tgfbr2, Cdh1, Esr1, Smad3, St14, Smad2, Sirt2, Epcam, Esrp1, Rab25

Caption: Histone acetylation regulates genes involved in cancer progression. Histone acetylation is an activating histone modification that favors gene transcription. H3K4Ac marks are present on the promoters of several genes, GLI1, SMO, FOXF1, Bmi1, and SIRT2, which are upregulated in cancer, favoring tumor progression. Upon SNAI1/2 activation, increased H3K9 acetylation has been observed on the promoter of TGFBR2, causing its upregulation. Critical acetyltransferases TIP60, GCN5, PCAF, and p300 catalyze histone acetylation of metastasis-promoting genes. hMOF, a H4K16 histone acetyltransferase normally maintains the expression of EMT-related tumor suppressor genes, such as TMS1, CDH1, and ESR1, but is often downregulated in cancer. TIP60 is also commonly downregulated in various tumors, where it prevents the activity of anti-tumor DDR and p53 pathways, indicating how reduction in histone acetylation promotes cancer progression. HDAC3 can also be detected on the promoters of activated mesenchymal genes, even though most HDACs are associated with gene repression. Upon Notch signaling activation, H3K4Ac is removed by HDAC3, allowing for Notch-mediated expression of EMT-related genes. Profilin-2 interacts with HDAC1 and inhibits its binding to the promoters of Smad2 and Smad3, causing Smad protein activation and subsequently enhancing TGF-β-induced EMT and angiogenesis. HDACs also catalyze H3K4/56 deacetylation at the CDH1 promoter, thus repressing E-cadherin. Similarly, HDAC1 and 2 are recruited by ZEB1 to CDH1 promoter, inducing its repression. In the same context, ZEB1 recruits SIRT1, a nicotinamide adenine dinucleotide (NAD)-dependent deacetylase, associated with a global H3K27 deacetylation and reduced H3K9Ac and H3K27Ac levels on the promoters of CDH1 and other epithelial genes, such as EPCAM, ST14, ESRP1, and RAB25, promoting EMT and metastasis. Finally, overexpression of FLIP leads to the upregulation of the anti-apoptotic Bcl-XL, inhibiting the anoikis apoptotic pathway. HDAC inhibition prevents this outcome by reducing FLIP levels and inducing apoptosis of cancer cells, suggesting that HDACs participate in anoikis resistance of cancer cells through yet unknown mechanisms.
